WNK2 (Homo sapiens): relations recorded in Comparative Toxicogenomics Database
Pathway Commons computed the links between genes from records about chemicals. Many just mean that two genes share a chemical or a treatment in the cited papers.

WNK2 has its expression controlled by TGFB1 [PMID 30165855].
WNK2 is affected by 17beta-estradiol [PMID 30165855, 31614463]; Aflatoxin B2 alpha [PMID 30157460]; Arsenic Trioxide [PMID 19763917]; FR900359 [PMID 37730182]; N(alpha)-methyl-L-tryptophan [PMID 31054353]; Resveratrol [PMID 23557933, 25888808]; aflatoxin B1 [PMID 30157460]; benzo[a]pyrene [PMID 27901495, 30157460]; benzo[e]pyrene [PMID 30157460]; bis(2-ethylhexyl) phthalate [PMID 31163220]; bisphenol A [PMID 31601247, 34585602, 36232920]; butanal [PMID 26079696]; caffeine [PMID 35688186]; calcitriol [PMID 16002434]; dicrotophos [PMID 28302478]; folic acid [PMID 21867686]; gallic acid [PMID 34408198]; lead(0) [PMID 19921347]; methapyrilene [PMID 30157460]; nickel atom [PMID 24768652, 25583101]; paracetamol [PMID 26690555, 33387578]; pentanal [PMID 26079696]; sodium arsenite [PMID 34032870]; sunitinib [PMID 31533062]; triclosan [PMID 30510588].
WNK2 is affected by urethane [PMID 28818685]; zinc sulfate [PMID 16330358].